MNXR162460: Enoyl Coenzyme A Hydratase

Reaction: (3S)-3-hydroxy-cis,cis-palmito-7,10-dienoyl-CoA (MNXM733850) = Trans,Cis,Cis-2,7,10-Hexadecatrienoyl Coenzyme A (MNXM744480) + H2O (WATER)
Mass and charge balanced.
Compounds:
- (3S)-3-hydroxy-cis,cis-palmito-7,10-dienoyl-CoA (MNXM733850; biggM:CE2418), C37H58N7O18P3S, charge -4, SMILES CCCCC/C=C\C/C=C\CCC[C@H](O)CC(=O)SCCNC(=O)CCNC(=O)C(O)C(C)(C)COP(=O)([O-])OP(=O)([O-])OC[C@H]1O[C@@H](N2C=NC3=C(N)N=CN=C32)[C@@H](O)[C@H]1OP(=O)([O-])[O-]
- Trans,Cis,Cis-2,7,10-Hexadecatrienoyl Coenzyme A (MNXM744480; biggM:CE2433), C37H56N7O17P3S, charge -4, SMILES CCCCC/C=C\C/C=C\CCC/C=C/C(=O)SCCNC(=O)CCNC(=O)C(O)C(C)(C)COP(=O)([O-])OP(=O)([O-])OCC1O[C@H](N2C=NC3=C2N=CN=C3N)C(O)C1OP(=O)([O-])[O-]
- H2O (WATER; mnx:WATER), H2O, charge 0, SMILES [H]O[H]

The same reaction in each source database:
- BiGG RE1522M (Enoyl Coenzyme A Hydratase): (3S)-3-hydroxy-cis,cis-palmito-7,10-dienoyl-CoA = H2O H2O + Trans,Cis,Cis-2,7,10-Hexadecatrienoyl Coenzyme A
- BiGG RE1522X (Enoyl Coenzyme A Hydratase): (3S)-3-hydroxy-cis,cis-palmito-7,10-dienoyl-CoA = H2O H2O + Trans,Cis,Cis-2,7,10-Hexadecatrienoyl Coenzyme A
